Protein secretion/ based on similarity

Organism: Bacillus subtilis 168
Source: SubtiWiki functional category

Genes and their functions:
- yacD (BSU_00720): unknown
   reaction: [protein]-peptidylproline (ω=180) => [protein]-peptidylproline (ω=0) (according to UniProt); peptidyl-prolyl cis-trans isomerase activity (according to UniProt)
   localization: extracellular (with signal peptide) (according to UniProt)
- yobE (BSU_18880): unknown
- yoqW (BSU_20490): unknown

Parent categories: Information processing > Protein synthesis, modification and degradation
